2'-deoxycytidine 5'-triphosphate
Mus musculus, Comparative Toxicogenomics Database, MeSH C024107

2'-deoxycytidine 5'-triphosphate affects the activity of protein:
- Dck (PMID 9586059)
